Organism: Legionella pneumophila (strain Corby)

Sub-pathway: pyridoxine 5'-phosphate from D-erythrose 4-phosphate
Step 3 of 5: Phosphoserine aminotransferase, gene serC (LPC_0834), UniProt A5IBR0, EC 2.6.1.52
  O-phospho-L-serine + 2-oxoglutarate = 3-phosphooxypyruvate + L-glutamate [RHEA:14329]
  4-(phosphooxy)-L-threonine + 2-oxoglutarate = (R)-3-hydroxy-2-oxo-4-phosphooxybutanoate + L-glutamate [RHEA:16573]
  Cofactors: pyridoxal 5'-phosphate
  Location: Cytoplasm
  Function: Catalyzes the reversible conversion of 3-phosphohydroxypyruvate to phosphoserine and of 3-hydroxy-2-oxo-4-phosphonooxybutanoate to phosphohydroxythreonine.
  Evidence for the pathway: by sequence model
Step 5 of 5: Pyridoxine 5'-phosphate synthase, gene pdxJ (LPC_2343), UniProt A5IFW5, EC 2.6.99.2
  3-amino-2-oxopropyl phosphate + 1-deoxy-D-xylulose 5-phosphate = pyridoxine 5'-phosphate + phosphate + 2 H2O + H(+) [RHEA:15265]
  Location: Cytoplasm
  Evidence for the pathway: by sequence model

Pathway: pyridoxine 5'-phosphate biosynthesis (cofactor biosynthesis) in Legionella pneumophila (strain Corby).
